ACAT2 (Homo sapiens): relations recorded in HumanCyc
These relations were computed from reaction records, so a cited paper may support only one of the underlying steps.

ACAT2 catalyses a step that follows the step catalysed by AACS [PMID 10843999, 12623130, 15733928]; ABHD14B [PMID 15733928, 31478652]; ABHD5 [PMID 15733928]; ACAA1 [PMID 1679347, 3821403, 6766863, 7487879, 7649996, 7775433 and 29 more]; ACAA2 [PMID 15733928, 18371312]; ACLY [PMID 1371749, 2295639, 7911016, 9380443, 15733928, 22102020 and 6 more]; ACOT1 [PMID 15733928, 16940157]; ACOT12 [PMID 238571, 2901103, 10843999, 14086739]; ACOT2 [PMID 15733928, 16940157]; ACOT4 [PMID 15733928, 16940157]; ACOT7 [PMID 15733928]; ACOT8 [PMID 15733928]; ACOT9 [PMID 15733928]; ACSS1 [PMID 15733928]; ACSS2 [PMID 7911016, 9380443, 10843999, 12623130, 15733928]; ACSS3 [PMID 15733928]; AGPAT1 [PMID 838734, 15733928]; AGPAT2 [PMID 15733928]; AGPAT3 [PMID 15733928]; AGPAT4 [PMID 15733928]; AGPAT5 [PMID 15733928]; ALAS1 [PMID 2095458, 15733928]; ALAS2 [PMID 2095458, 15733928]; ALDH1B1 [PMID 15733928]; ALDH3A1 [PMID 6884990, 12810727, 15733928].
ACAT2 catalyses a step that follows the step catalysed by ALDH3B1 [PMID 6884990, 12810727, 15733928]; ALDH3B2 [PMID 6884990, 12810727, 15733928]; ALDH6A1 [PMID 1527093, 15733928]; AWAT1 [PMID 15733928]; AWAT2 [PMID 15733928]; BAAT [PMID 9153233, 10092594, 10578051, 10817395, 10884298, 10944470 and 7 more]; CERS1 [PMID 9872981, 15733928]; CERS2 [PMID 15733928, 18165233, 20110363]; CERS3 [PMID 15733928, 22038835]; CERS4 [PMID 12912983, 15733928]; CERS5 [PMID 15733928, 16100120]; CERS6 [PMID 15733928, 15823095, 25295788]; CHAT [PMID 10861222, 15733928]; CLYBL [PMID 15733928, 24334609]; COASY [PMID 11923312, 15733928]; CPT1A [PMID 44, 1988962, 3955080, 7551818, 7977144, 8214594 and 32 more]; CPT1B [PMID 44, 1988962, 3955080, 7551818, 7977144, 8214594 and 32 more]; CPT1C [PMID 44, 1988962, 3955080, 7551818, 7977144, 8214594 and 31 more]; CPT2 [PMID 44, 1528846, 1988962, 3955080, 7551818, 7977144 and 32 more]; CRAT [PMID 3759988, 7829107, 8584017, 11108725, 11257506, 12526798 and 1 more]; CROT [PMID 10486279, 15733928]; DGAT1 [PMID 11481335, 15733928]; DGAT2 [PMID 11481335, 15733928]; DLAT [PMID 2198287, 15733928]; ELOVL1 [PMID 8584017, 10970790, 15733928, 23689133].
ACAT2 catalyses a step that follows the step catalysed by ELOVL2 [PMID 12371743, 15733928]; ELOVL4 [PMID 11138005, 15189125, 15733928, 18329855]; ELOVL5 [PMID 10970790, 15733928]; ELOVL6 [PMID 11567032, 15733928]; ELOVL7 [PMID 15733928, 21959040]; FAR1 [PMID 15220348, 15733928]; FAR2 [PMID 15733928]; FASN [PMID 2669958, 7567999, 11756679, 15507492, 15733928]; GCAT [PMID 15733928]; GLYAT [PMID 15733928]; GLYATL1 [PMID 15733928]; GLYATL2 [PMID 15733928]; GNPAT [PMID 9459311, 9536089, 15733928]; GNPNAT1 [PMID 15733928]; GPAM [PMID 15733928]; GPAT2 [PMID 15733928]; GPAT3 [PMID 15733928]; GPAT4 [PMID 15733928]; HADHB [PMID 15733928]; HGSNAT [PMID 15733928]; HIBCH [PMID 8824301, 13457352, 15733928]; KAT2A [PMID 15733928, 29211711]; LCLAT1 [PMID 15733928]; LPCAT1 [PMID 15733928]; LPCAT2 [PMID 15733928].
ACAT2 catalyses a step that follows the step catalysed by LPCAT3 [PMID 15733928]; LPCAT4 [PMID 15733928]; LRAT [PMID 15733928]; MBOAT1 [PMID 15733928]; MBOAT2 [PMID 15733928]; MBOAT7 [PMID 15733928]; MLYCD [PMID 10455107, 11108725, 12123667, 12955715, 15733928]; MOGAT1 [PMID 15733928]; MOGAT2 [PMID 15733928]; MOGAT3 [PMID 15733928]; NAA20 [PMID 15733928, 18570629]; NAA25 [PMID 15733928, 18570629]; NAGS [PMID 7126172, 15733928]; NAT1 [PMID 15733928]; NAT2 [PMID 15733928]; NAT8 [PMID 15733928]; NMT1 [PMID 15733928]; NMT2 [PMID 15733928]; SAT1 [PMID 7873553, 12803540, 15733928]; SAT2 [PMID 12803540, 15733928]; SCP2 [PMID 10706581, 15733928]; SOAT1 [PMID 8407899, 8584017, 9020103, 9857049, 15733928, 15850387]; SOAT2 [PMID 9756920, 15733928]; SPTLC1 [PMID 9363775, 15733928]; SPTLC2 [PMID 9363775, 15733928].
ACAT2 catalyses a step that follows the step catalysed by SPTLC3 [PMID 9363775, 15733928]; SPTSSA [PMID 9363775, 15733928].
ACAT2 catalyses a step that precedes the step catalysed by AACS [PMID 7061490, 7911016, 9380443, 10843999, 12623130, 15733928 and 2 more]; ABHD14B [PMID 15733928, 31478652]; ACAA1 [PMID 1679347, 3821403, 6766863, 7487879, 7649996, 7775433 and 29 more]; ACAA2 [PMID 15733928, 18371312]; ACACA [PMID 15733928, 20952656]; ACACB [PMID 15733928, 20952656]; ACLY [PMID 1371749, 2295639, 7911016, 9380443, 15733928, 22102020 and 6 more]; ACOT12 [PMID 238571, 2901103, 6109001, 10843999, 14086739, 15733928 and 2 more]; ACSBG1 [PMID 7911016, 9380443, 10954726, 12975357, 15733928, 16371355]; ACSBG2 [PMID 7911016, 9380443, 10954726, 12975357, 15733928, 16371355 and 2 more]; ACSF3 [PMID 15733928, 21846720]; ACSL1 [PMID 1531127, 7911016, 8584017, 9380443, 9784915, 10479480 and 10 more]; ACSL3 [PMID 1531127, 7911016, 8584017, 9380443, 9784915, 10479480 and 14 more]; ACSL6 [PMID 7911016, 9380443, 10548543, 15655248, 15733928, 17379924 and 1 more]; ACSM3 [PMID 15733928]; ACSM4 [PMID 15733928]; ACSM5 [PMID 15733928]; ACSM6 [PMID 15733928]; ACSS1 [PMID 15733928]; ACSS2 [PMID 7911016, 9380443, 10843999, 12623130, 15733928]; ACSS3 [PMID 15733928]; ALDH6A1 [PMID 10947204, 15733928]; CHAT [PMID 10861222, 15733928]; CLYBL [PMID 15733928, 24334609]; CPT1A [PMID 44, 3955080, 7551818, 7977144, 8214594, 8491807 and 30 more].
ACAT2 catalyses a step that precedes the step catalysed by CPT1B [PMID 44, 3955080, 7551818, 7977144, 8214594, 8491807 and 30 more]; CPT1C [PMID 44, 3955080, 7551818, 7977144, 8214594, 8491807 and 29 more]; CPT2 [PMID 44, 1528846, 3955080, 7551818, 7977144, 8214594 and 30 more]; CRAT [PMID 7654220, 7829107, 11108725, 12526798, 15464416, 15733928]; DLAT [PMID 2198287, 15733928]; GCAT [PMID 15733928]; GNPNAT1 [PMID 15733928]; HADHB [PMID 7639525, 15733928]; HGSNAT [PMID 15733928]; LPCAT1 [PMID 15733928]; LPCAT2 [PMID 15733928]; LRAT [PMID 15733928]; NAA20 [PMID 15733928, 18570629]; NAA25 [PMID 15733928, 18570629]; NAGS [PMID 7126172, 15733928]; NAT1 [PMID 15733928]; NAT2 [PMID 15733928]; NAT8 [PMID 15733928]; PCCA [PMID 8434582]; PCCB [PMID 8434582]; SAT1 [PMID 7873553, 12803540, 15733928]; SAT2 [PMID 12803540, 15733928]; SCP2 [PMID 1703300, 10706581, 11108725, 15733928]; SLC27A2 [PMID 7911016, 8584017, 9380443, 9784915, 10198260, 10479480 and 15 more]; SLC27A4 [PMID 9, 2009, 10518211, 12856180, 15653672, 15733928 and 5 more].
ACAT2 catalyses a step that precedes the step catalysed by SLC27A5 [PMID 6639941, 7911016, 8584017, 9380443, 10479480, 10749848 and 6 more]; SLC33A1 [PMID 12739170, 15733928].